tefb (ZFIN:ZDB-GENE-050522-224)
Organism: Danio rerio
Type: Gene Ontology causal activity model

Annotated activities:
- tefb acts causally upstream of or within cellular response to light stimulus [mutant phenotype: PMID 21390203]